Transport reactions in Homo sapiens
Subsystem of Smith2011_HumanHeartMitochondrian_MetabolicModel (BioModels MODEL1106160000), a genome-scale metabolic model of Homo sapiens. It holds 98 reactions.

1. R00851MM sn-Glycerol3-phosphate+Palmitoyl-CoA-->1-Acyl-sn-glycerol3-phosphate+CoA (R00851MM)
   C00093Cyto sn-Glycerol 3-phosphate [cytosol] + C00154MM Palmitoyl-CoA [mitochondrion] <=> C00681MM 1-Acyl-sn-glycerol 3-phosphate [mitochondrion] + C00010MM CoA [mitochondrion]

2. R01801MM CDP-diacylglycerol+sn-Glycerol3-phosphate-->CMP+Phosphatidylglycerophosphate (R01801MM)
   C00269MM CDP-diacylglycerol [mitochondrion] + C00093Cyto sn-Glycerol 3-phosphate [cytosol] => C00055MM CMP [mitochondrion] + C03892MM Phosphatidylglycerophosphate [mitochondrion] + C00080MM H+ [mitochondrion]

3. R00081MM COMPLEX_IV_Oxygen+4Ferrocytochromec-->4Ferricytochromec+2H2O (R00081MM)
   C00007MM Oxygen [mitochondrion] + 4 C00126MM Ferrocytochrome c [mitochondrion] + 8 C00080MM H+ [mitochondrion] <=> 4 C00125MM Ferricytochrome c [mitochondrion] + 2 C00001MM H2O [mitochondrion] + 4 C00080Cyto H+ [cytosol]

4. R00086MM ATP_SYNTHASE_ADP+Orthophosphate+4H+-->ATP+H2O (R00086MM)
   C00008MM ADP [mitochondrion] + C00009MM Orthophosphate [mitochondrion] + 2.7 C00080Cyto H+ [cytosol] <=> C00002MM ATP [mitochondrion] + C00001MM H2O [mitochondrion] + 1.7 C00080MM H+ [mitochondrion]

5. Transporter53 Diffusion - H2O (Transporter53)
   C00001MM H2O [mitochondrion] <=> C00001Cyto H2O [cytosol]

6. Transporter7 ADP/ATP carrier - ADP for ATP (Transporter7)
   C00008MM ADP [mitochondrion] + C00002Cyto ATP [cytosol] <=> C00008Cyto ADP [cytosol] + C00002MM ATP [mitochondrion] + C00080Cyto H+ [cytosol]

7. Transporter39 deoxynucleotide carrier - ADP for ATP (Transporter39)
   C00008Cyto ADP [cytosol] => C00008MM ADP [mitochondrion]

8. R02161MM COMPLEX_III_Ubiquinol+2Ferricytochromec-->Ubiquinone+2Ferrocytochromec (R02161MM)
   C00390MM Ubiquinol [mitochondrion] + 2 C00125MM Ferricytochrome c [mitochondrion] + 2 C00080MM H+ [mitochondrion] <=> C00399MM Ubiquinone [mitochondrion] + 2 C00126MM Ferrocytochrome c [mitochondrion] + 4 C00080Cyto H+ [cytosol]

9. R02163MM COMPLEX_I_Ubiquinone+NADH-->Ubiquinol+NAD+4H+0.002O2.- (R02163MM)
   0.999 C00399MM Ubiquinone [mitochondrion] + C00004MM NADH [mitochondrion] + 4.994 C00080MM H+ [mitochondrion] + 0.002 C00007MM Oxygen [mitochondrion] <=> 0.999 C00390MM Ubiquinol [mitochondrion] + C00003MM NAD+ [mitochondrion] + 3.996 C00080Cyto H+ [cytosol] + 0.002 C00704MM O2.- [mitochondrion]

10. Transporter51 Unknown carrier - NAD+ (Transporter51)
   C00003MM NAD+ [mitochondrion] <=> C00003Cyto NAD+ [cytosol]

11. Transporter6 Phosphate carrier - Phosphate and H+ together (Transporter6)
   C00009MM Orthophosphate [mitochondrion] + C00080MM H+ [mitochondrion] <=> C00009Cyto Orthophosphate [cytosol] + C00080Cyto H+ [cytosol]

12. Transporter9 Dicarboxylate carrier - Malate for phosphate (Transporter9)
   C00149MM (S)-Malate [mitochondrion] + C00009Cyto Orthophosphate [cytosol] => C00149Cyto (S)-Malate [cytosol] + C00009MM Orthophosphate [mitochondrion]

13. Transporter10 Dicarboxylate carrier - Succinate for phosphate (Transporter10)
   C00042MM Succinate [mitochondrion] + C00009Cyto Orthophosphate [cytosol] <=> C00042Cyto Succinate [cytosol] + C00009MM Orthophosphate [mitochondrion]

14. Transporter14 Dicarboxylate carrier - Succinate for sulphite (Transporter14)
   C00042Cyto Succinate [cytosol] + C00094MM Sulfite [mitochondrion] => C00042MM Succinate [mitochondrion] + C00094Cyto Sulfite [cytosol]

15. Transporter11 Dicarboxylate carrier - Malate for sulphite (Transporter11)
   C00149MM (S)-Malate [mitochondrion] + C00094Cyto Sulfite [cytosol] => C00149Cyto (S)-Malate [cytosol] + C00094MM Sulfite [mitochondrion]

16. Transporter1 Citrate carrier - Malate for citrate (Transporter1)
   C00158MM Citrate [mitochondrion] + C00149Cyto (S)-Malate [cytosol] => C00158Cyto Citrate [cytosol] + C00149MM (S)-Malate [mitochondrion]

17. Transporter12 Dicarboxylate carrier - Malate for sulfate (Transporter12)
   C00149MM (S)-Malate [mitochondrion] + C00059Cyto Sulfate [cytosol] => C00149Cyto (S)-Malate [cytosol] + C00059MM Sulfate [mitochondrion]

18. Transporter15 Dicarboxylate carrier - Succinate for sulfate (Transporter15)
   C00042Cyto Succinate [cytosol] + C00059MM Sulfate [mitochondrion] => C00042MM Succinate [mitochondrion] + C00059Cyto Sulfate [cytosol]

19. Transporter2 Citrate carrier - Malate for isocitrate (Transporter2)
   C00311MM Isocitrate [mitochondrion] + C00149Cyto (S)-Malate [cytosol] => C00311Cyto Isocitrate [cytosol] + C00149MM (S)-Malate [mitochondrion]

20. Transporter13 Dicarboxylate carrier - Malate for thiosulfate (Transporter13)
   C00149MM (S)-Malate [mitochondrion] + C00320Cyto Thiosulfate [cytosol] => C00149Cyto (S)-Malate [cytosol] + C00320MM Thiosulfate [mitochondrion]

21. Transporter17 Oxoglutarate carrier - Oxoglutarate for malate (Transporter17)
   C00026MM 2-Oxoglutarate [mitochondrion] + C00149Cyto (S)-Malate [cytosol] => C00026Cyto 2-Oxoglutarate [cytosol] + C00149MM (S)-Malate [mitochondrion]

22. Transporter16 Dicarboxylate carrier - Succinate for thiosulfate (Transporter16)
   C00042Cyto Succinate [cytosol] + C00320MM Thiosulfate [mitochondrion] => C00042MM Succinate [mitochondrion] + C00320Cyto Thiosulfate [cytosol]

23. Transporter5 Citrate carrier - Citrate for Isocitrate (Transporter5)
   C00158MM Citrate [mitochondrion] + C00311Cyto Isocitrate [cytosol] <=> C00158Cyto Citrate [cytosol] + C00311MM Isocitrate [mitochondrion]

24. Transporter48 oxodicarboxylate carrier - citrate for oxoglutarate (Transporter48)
   C00158Cyto Citrate [cytosol] + C00026MM 2-Oxoglutarate [mitochondrion] => C00158MM Citrate [mitochondrion] + C00026Cyto 2-Oxoglutarate [cytosol]

25. Transporter3 Citrate carrier - PEP for citrate (Transporter3)
   C00158MM Citrate [mitochondrion] + C00074Cyto Phosphoenolpyruvate [cytosol] => C00158Cyto Citrate [cytosol] + C00074MM Phosphoenolpyruvate [mitochondrion]

26. Transporter4 Citrate carrier - PEP for isocitrate (Transporter4)
   C00311MM Isocitrate [mitochondrion] + C00074Cyto Phosphoenolpyruvate [cytosol] => C00311Cyto Isocitrate [cytosol] + C00074MM Phosphoenolpyruvate [mitochondrion]

27. Transporter8 UCP carrier - H+ (Transporter8)
   C00080Cyto H+ [cytosol] => C00080MM H+ [mitochondrion]

28. Transporter18 Aspartate/glutamate carrier - Glutamate and H+ for aspartate (Transporter18)
   C00049MM L-Aspartate [mitochondrion] + C00025Cyto L-Glutamate [cytosol] + C00080Cyto H+ [cytosol] <=> C00049Cyto L-Aspartate [cytosol] + C00025MM L-Glutamate [mitochondrion] + C00080MM H+ [mitochondrion]

29. Transporter19 Ornithine carrier - Ornithine for citrulline and H+ (Transporter19)
   C00077MM L-Ornithine [mitochondrion] + C00327Cyto L-Citrulline [cytosol] + C00080Cyto H+ [cytosol] <=> C00077Cyto L-Ornithine [cytosol] + C00327MM L-Citrulline [mitochondrion] + C00080MM H+ [mitochondrion]

30. Transporter26 Ornithine carrier - L-Ornithine for H+ (Transporter26)
   C00077MM L-Ornithine [mitochondrion] + C00080Cyto H+ [cytosol] <=> C00077Cyto L-Ornithine [cytosol] + C00080MM H+ [mitochondrion]

31. Transporter20 Ornithine carrier - Lysine for citrulline and H+ (Transporter20)
   C00047Cyto L-Lysine [cytosol] + C00327MM L-Citrulline [mitochondrion] + C00080MM H+ [mitochondrion] => C00047MM L-Lysine [mitochondrion] + C00327Cyto L-Citrulline [cytosol] + C00080Cyto H+ [cytosol]

32. Transporter24 Ornithine carrier - Lysine for arginine and H+ (Transporter24)
   C00047MM L-Lysine [mitochondrion] + C00062Cyto L-Arginine [cytosol] + C00080Cyto H+ [cytosol] <=> C00047Cyto L-Lysine [cytosol] + C00062MM L-Arginine [mitochondrion] + C00080MM H+ [mitochondrion]

33. Transporter22 Ornithine carrier - Ornithine for lysine and H+ (Transporter22)
   C00077MM L-Ornithine [mitochondrion] + C00047Cyto L-Lysine [cytosol] + C00080Cyto H+ [cytosol] => C00077Cyto L-Ornithine [cytosol] + C00047MM L-Lysine [mitochondrion] + C00080MM H+ [mitochondrion]

34. Transporter21 Ornithine carrier - Arginine for citrulline and H+ (Transporter21)
   C00062Cyto L-Arginine [cytosol] + C00327MM L-Citrulline [mitochondrion] + C00080MM H+ [mitochondrion] => C00062MM L-Arginine [mitochondrion] + C00327Cyto L-Citrulline [cytosol] + C00080Cyto H+ [cytosol]

35. Transporter23 Ornithine carrier - Ornithine for arginine and H+ (Transporter23)
   C00077MM L-Ornithine [mitochondrion] + C00062Cyto L-Arginine [cytosol] + C00080Cyto H+ [cytosol] => C00077Cyto L-Ornithine [cytosol] + C00062MM L-Arginine [mitochondrion] + C00080MM H+ [mitochondrion]

36. Transporter25 Ornithine carrier - L-Lysine for H+ (Transporter25)
   C00047Cyto L-Lysine [cytosol] + C00080MM H+ [mitochondrion] => C00047MM L-Lysine [mitochondrion] + C00080Cyto H+ [cytosol]

37. Transporter28 Ornithine carrier - L-Citrulline for H+ (Transporter28)
   C00327MM L-Citrulline [mitochondrion] + C00080Cyto H+ [cytosol] => C00327Cyto L-Citrulline [cytosol] + C00080MM H+ [mitochondrion]

38. Transporter27 Ornithine carrier - L-Arginine for H+ (Transporter27)
   C00062Cyto L-Arginine [cytosol] + C00080MM H+ [mitochondrion] => C00062MM L-Arginine [mitochondrion] + C00080Cyto H+ [cytosol]

39. Transporter30 Glutamate carrier - Glutamate and H+ (Transporter30)
   C00025Cyto L-Glutamate [cytosol] + C00080Cyto H+ [cytosol] => C00025MM L-Glutamate [mitochondrion] + C00080MM H+ [mitochondrion]

40. Transporter78 Unknown carrier - 5-Aminolevulinate (Transporter78)
   C00430MM 5-Aminolevulinate [mitochondrion] + C00080MM H+ [mitochondrion] <=> C00430Cyto 5-Aminolevulinate [cytosol]

41. Transporter50 Unknown pyruvate carrier - Pyruvate (Transporter50)
   C00022Cyto Pyruvate [cytosol] + C00080Cyto H+ [cytosol] => C00022MM Pyruvate [mitochondrion] + C00080MM H+ [mitochondrion]

42. R08657MM sn-Glycerol 3-phosphate+Ubiquinone-->Glyceronephosphate+Ubiquinol (R08657MM)
   C00093Cyto sn-Glycerol 3-phosphate [cytosol] + C00399MM Ubiquinone [mitochondrion] => C00111Cyto Glycerone phosphate [cytosol] + C00390MM Ubiquinol [mitochondrion]

43. Transporter29 Graves disease carrier - CoA (Transporter29)
   C00010Cyto CoA [cytosol] => C00010MM CoA [mitochondrion]

44. Transporter31 deoxynucleotide carrier - dATP for ATP (Transporter31)
   C00131Cyto dATP [cytosol] => C00131MM dATP [mitochondrion]

45. Transporter32 deoxynucleotide carrier - dGTP for ATP (Transporter32)
   C00286Cyto dGTP [cytosol] => C00286MM dGTP [mitochondrion]

46. Transporter33 deoxynucleotide carrier - dCTP for ATP (Transporter33)
   C00458Cyto dCTP [cytosol] => C00458MM dCTP [mitochondrion]

47. Transporter34 deoxynucleotide carrier - dTTP for ATP (Transporter34)
   C00459Cyto dTTP [cytosol] => C00459MM dTTP [mitochondrion]

48. Transporter35 deoxynucleotide carrier - dADP for ATP (Transporter35)
   C00206Cyto dADP [cytosol] => C00206MM dADP [mitochondrion]

49. Transporter36 deoxynucleotide carrier - dGDP for ATP (Transporter36)
   C00361Cyto dGDP [cytosol] => C00361MM dGDP [mitochondrion]

50. Transporter37 deoxynucleotide carrier - dCDP for ATP (Transporter37)
   C00705Cyto dCDP [cytosol] => C00705MM dCDP [mitochondrion]

51. Transporter38 deoxynucleotide carrier - dTDP for ATP (Transporter38)
   C00363Cyto dTDP [cytosol] => C00363MM dTDP [mitochondrion]

52. Transporter40 deoxynucleotide carrier - GDP for ATP (Transporter40)
   C00035Cyto GDP [cytosol] => C00035MM GDP [mitochondrion]

53. Transporter41 deoxynucleotide carrier - UDP for ATP (Transporter41)
   C00015Cyto UDP [cytosol] => C00015MM UDP [mitochondrion]

54. Transporter42 deoxynucleotide carrier - CDP for ATP (Transporter42)
   C00112Cyto CDP [cytosol] => C00112MM CDP [mitochondrion]

55. Transporter43 Slc25a19 carrier - ThPP (Transporter43)
   C00068Cyto Thiamin diphosphate [cytosol] => C00068MM Thiamin diphosphate [mitochondrion]

56. Transporter44 carnitine carrier - Carnitine out, palmitoyl/acyl carnitine in (Transporter44)
   C00318MM L-Carnitine [mitochondrion] + C02990Cyto L-Palmitoylcarnitine [cytosol] => C00318Cyto L-Carnitine [cytosol] + C02990MM L-Palmitoylcarnitine [mitochondrion]

57. Transporter45 carnitine carrier - Carnitine out (Transporter45)
   C00318MM L-Carnitine [mitochondrion] => C00318Cyto L-Carnitine [cytosol]

58. Transporter46 oxodicarboxylate carrier - Oxoadipate for oxoglutarate (Transporter46)
   C00322Cyto 2-Oxoadipate [cytosol] + C00026MM 2-Oxoglutarate [mitochondrion] => C00322MM 2-Oxoadipate [mitochondrion] + C00026Cyto 2-Oxoglutarate [cytosol]

59. Transporter47 oxodicarboxylate carrier - 2-aminoadipate for oxoglutarate (Transporter47)
   C00956Cyto L-2-Aminoadipate [cytosol] + C00026MM 2-Oxoglutarate [mitochondrion] => C00956MM L-2-Aminoadipate [mitochondrion] + C00026Cyto 2-Oxoglutarate [cytosol]

60. Transporter49 oxodicarboxylate carrier - oxaloacetate for oxoglutarate (Transporter49)
   C00036Cyto Oxaloacetate [cytosol] + C00026MM 2-Oxoglutarate [mitochondrion] => C00036MM Oxaloacetate [mitochondrion] + C00026Cyto 2-Oxoglutarate [cytosol]

61. Transporter52 Diffusion - CO2 (Transporter52)
   C00011MM CO2 [mitochondrion] <=> C00011Cyto CO2 [cytosol]

62. Transporter54 Diffusion - Oxygen (Transporter54)
   C00007Cyto Oxygen [cytosol] => C00007MM Oxygen [mitochondrion]

63. R03222MM 2ProtoporphyrinogenIX+3Oxygen-->2Protoporphyrin+6H2O (R03222MM)
   C01079Cyto Protoporphyrinogen IX [cytosol] + 3 C00007MM Oxygen [mitochondrion] => C02191MM Protoporphyrin [mitochondrion] + 3 C00027MM H2O2 [mitochondrion]

64. Transporter55 Diffusion - Glycerol (Transporter55)
   C00116MM Glycerol [mitochondrion] <=> C00116Cyto Glycerol [cytosol]

65. Transporter56 Diffusion - Ethanal (Transporter56)
   C00084MM Acetaldehyde [mitochondrion] <=> C00084Cyto Acetaldehyde [cytosol]

66. Transporter57 FAD carrier - FAD (Transporter57)
   C00016MM FAD [mitochondrion] <=> C00016Cyto FAD [cytosol]

67. Transporter58 Phosphatidylserine carrier - Phosphatidylserine (Transporter58)
   C02737Cyto Phosphatidylserine [cytosol] => C02737MM Phosphatidylserine [mitochondrion]

68. Transporter59 Phosphatidylcholine carrier - Phosphatidylcholine (Transporter59)
   C00157Cyto Phosphatidylcholine [cytosol] => C00157MM Phosphatidylcholine [mitochondrion]

69. Transporter60 Phosphatidylethanolamine carrier - Phosphatidylethanolamine (Transporter60)
   C00350Cyto Phosphatidylethanolamine [cytosol] => C00350MM Phosphatidylethanolamine [mitochondrion] + C00080MM H+ [mitochondrion]

70. Transporter61 Diffusion? - Propanoate (Transporter61)
   C00163MM Propanoate [mitochondrion] <=> C00163Cyto Propanoate [cytosol]

71. Transporter62 Diffusion? - Butanoic acid (Transporter62)
   C00246MM Butanoic acid [mitochondrion] <=> C00246Cyto Butanoic acid [cytosol]

72. Transporter63 MitoFerrin carrier - Fe2+ (Transporter63)
   C14818MM Fe2+ [mitochondrion] <=> C14818Cyto Fe2+ [cytosol]

73. Transporter64 Unknown amino acid carrier - L-Asparagine (Transporter64)
   C00152MM L-Asparagine [mitochondrion] <=> C00152Cyto L-Asparagine [cytosol]

74. Transporter65 Unknown amino acid carrier - L-Cysteine (Transporter65)
   C00097MM L-Cysteine [mitochondrion] <=> C00097Cyto L-Cysteine [cytosol]

75. Transporter66 Unknown amino acid carrier - L-Glutamine (Transporter66)
   C00064MM L-Glutamine [mitochondrion] <=> C00064Cyto L-Glutamine [cytosol]

76. Transporter67 Unknown amino acid carrier - L-Proline (Transporter67)
   C00148MM L-Proline [mitochondrion] <=> C00148Cyto L-Proline [cytosol]

77. Transporter68 Unknown amino acid carrier - L-Tyrosine (Transporter68)
   C00082MM L-Tyrosine [mitochondrion] <=> C00082Cyto L-Tyrosine [cytosol]

78. Transporter69 Unknown amino acid carrier - L-Histidine (Transporter69)
   C00135MM L-Histidine [mitochondrion] <=> C00135Cyto L-Histidine [cytosol]

79. Transporter70 Unknown amino acid carrier - L-Methionine (Transporter70)
   C00073MM L-Methionine [mitochondrion] <=> C00073Cyto L-Methionine [cytosol]

80. Transporter71 Unknown amino acid carrier - L-Phenylalanine (Transporter71)
   C00079MM L-Phenylalanine [mitochondrion] <=> C00079Cyto L-Phenylalanine [cytosol]

81. Transporter72 Unknown amino acid carrier - L-Tryptophan (Transporter72)
   C00078MM L-Tryptophan [mitochondrion] <=> C00078Cyto L-Tryptophan [cytosol]

82. Transporter73 Unknown amino acid carrier - Glycine (Transporter73)
   C00037MM Glycine [mitochondrion] <=> C00037Cyto Glycine [cytosol]

83. Transporter74 Unknown amino acid carrier - L-Isoleucine (Transporter74)
   C00407MM L-Isoleucine [mitochondrion] <=> C00407Cyto L-Isoleucine [cytosol]

84. Transporter75 Unknown amino acid carrier - L-Leucine (Transporter75)
   C00123MM L-Leucine [mitochondrion] <=> C00123Cyto L-Leucine [cytosol]

85. Transporter76 Unknown amino acid carrier - L-Valine (Transporter76)
   C00183MM L-Valine [mitochondrion] <=> C00183Cyto L-Valine [cytosol]

86. Transporter77 Unknown carrier - Glutathione (Transporter77)
   C00051MM Glutathione [mitochondrion] <=> C00051Cyto Glutathione [cytosol]

87. Transporter79 Unknown carrier - (R)-3-Hydroxybutanoate (Transporter79)
   C01089MM (R)-3-Hydroxybutanoate [mitochondrion] <=> C01089Cyto (R)-3-Hydroxybutanoate [cytosol]

88. Transporter80 Unknown carrier - Urea (Transporter80)
   C00086MM Urea [mitochondrion] => C00086Cyto Urea [cytosol]

89. Transporter81 Unknown carrier - Fumarate (Transporter81)
   C00122MM Fumarate [mitochondrion] => C00122Cyto Fumarate [cytosol]

90. Transporter82 Unknown carrier - Acetoacetate (Transporter82)
   C00164MM Acetoacetate [mitochondrion] <=> C00164Cyto Acetoacetate [cytosol]

91. Transporter83 Biomass (Transporter83)
   C00000MM Biomass [mitochondrion] => C00000Cyto Biomass [cytosol]

92. Transporter84 Unknown carrier - HCO3- (Transporter84)
   C00288MM HCO3- [mitochondrion] <=> C00288Cyto HCO3- [cytosol]

93. Transporter85 Diffusion? - NH3 (Transporter85)
   C00014Cyto NH3 [cytosol] => C00014MM NH3 [mitochondrion]

94. Transporter86 Putrescine (Transporter86)
   C00134MM Putrescine [mitochondrion] <=> C00134Cyto Putrescine [cytosol]

95. Transporter87 L-Alanine (Transporter87)
   C00041MM L-Alanine [mitochondrion] <=> C00041Cyto L-Alanine [cytosol]

96. Transporter88 L-Serine (Transporter88)
   C00065MM L-Serine [mitochondrion] <=> C00065Cyto L-Serine [cytosol]

97. Transporter89 L-Threonine (Transporter89)
   C00188MM L-Threonine [mitochondrion] <=> C00188Cyto L-Threonine [cytosol]

98. Boundary68 Octanoic acid (Boundary68)
   C06423_b Octanoic acid [cytosol] <=> C06423MM Octanoic acid [mitochondrion]